Pathway figure: Role of PseG within the CMP-pseudaminic acid biosynthetic pathway of C
Paper: Structural and Functional Analysis of Campylobacter jejuni PseG. Erumbi S. Rangarajan, et al. J Biol Chem. 2009 Jul 31;284(31):20989-21000. PMC2742864, F1

Caption: Role of PseG within the CMP-pseudaminic acid biosynthetic pathway of C. jejuni and H. pylori. The biosynthetic step involving PseG is highlighted in blue. The enzymes and biosynthetic intermediates of the CMP-pseudaminic acid pathway are, in the following order, PseB (Cj1293/HP0840), NADP-dependent dehydratase/epimerase; PseC (Cj1294/HP0366), pyridoxal phosphate-dependent aminotransferase; PseH (Cj1313/HP0327), N-acetyltransferase; PseG (Cj1312/HP0326B), NDP-sugar hydrolase; PseI (Cj1317/HP0178), pseudaminic acid synthase; PseF (Cj1311/HP0326A), CMP-pseudaminic acid synthetase; and I, UDP-GlcNAc; II, UDP-2-acetamido-2,6-dideoxy-β-l-arabino-hexos-4-ulose; III, UDP-4-amino-4,6-dideoxy-β-l-AltNAc; IV, UDP-2,4-diacetamido-2,4,6-trideoxy-β-l-altropyranose; V, 2,4-diacetamido-2,4,6-trideoxy-l-altropyranose; VI, pseudaminic acid; and VII, CMP-pseudaminic acid. Here, PEP refers to phosphoenolpyruvate. Pyranose rings are shown as their predominant chair conformation in solution as determined from nuclear Overhauser effects and JH,H coupling constants ().
